Ligand: sepetaprost
Type: synthetic organic, approved drug

Targets:
- FP receptor [PTGFR] (agonist; pIC50 5.5; human; PMID 25788650)
- FP receptor [PTGFR] (agonist; pKi 7.8; human; PMID 25788650)